Hierarchy: Transcription Machinery
KEGG BRITE hierarchy ko03021

[Eukaryotic type]
RNA polymerase II system
  RNA polymerase II
    Core subunits
      K03006 RPB1, POLR2A; DNA-directed RNA polymerase II subunit RPB1 [EC:2.7.7.6]
      K03010 RPB2, POLR2B; DNA-directed RNA polymerase II subunit RPB2 [EC:2.7.7.6]
      K03011 RPB3, POLR2C; DNA-directed RNA polymerase II subunit RPB3
      K03008 RPB11, POLR2J; DNA-directed RNA polymerase II subunit RPB11
    Pol II specific subunits
      K03012 RPB4, POLR2D; DNA-directed RNA polymerase II subunit RPB4
      K03015 RPB7, POLR2G; DNA-directed RNA polymerase II subunit RPB7
      K03017 RPB9, POLR2I; DNA-directed RNA polymerase II subunit RPB9
      K21987 POLR2M, GRINL1A; DNA-directed RNA polymerase II subunit GRINL1A
    Pol I, II, III common subunits
      K03013 RPABC1, RPB5, POLR2E; DNA-directed RNA polymerases I, II, and III subunit RPABC1
      K03014 RPABC2, RPB6, POLR2F; DNA-directed RNA polymerases I, II, and III subunit RPABC2
      K03016 RPABC3, RPB8, POLR2H; DNA-directed RNA polymerases I, II, and III subunit RPABC3
      K03009 RPABC4, RPB12, POLR2K; DNA-directed RNA polymerases I, II, and III subunit RPABC4
      K03007 RPABC5, RPB10, POLR2L; DNA-directed RNA polymerases I, II, and III subunit RPABC5
    Pol IV and V specific subunits
      K16250 NRPD1; DNA-directed RNA polymerase IV subunit 1 [EC:2.7.7.6]
      K16251 NRPE1; DNA-directed RNA polymerase V subunit 1 [EC:2.7.7.6]
      K16252 NRPD2, NRPE2; DNA-directed RNA polymerase IV and V subunit 2 [EC:2.7.7.6]
      K16253 NRPD7, NRPE7; DNA-directed RNA polymerase IV and V subunit 7
  Basal transcription factors
    TFIIA
      K03122 TFIIA1, GTF2A1, TOA1; transcription initiation factor TFIIA large subunit
      K03123 TFIIA2, GTF2A2, TOA2; transcription initiation factor TFIIA small subunit
    TFIIB
      K03124 TFIIB, GTF2B, SUA7, tfb; transcription initiation factor TFIIB
    TFIID
      K03120 TBP, tbp; transcription initiation factor TFIID TATA-box-binding protein
      K03125 TAF1; transcription initiation factor TFIID subunit 1 [EC:2.3.1.48 2.7.11.1]
      K23358 TAF1; transcription initiation factor TFIID subunit 1, fungi type [EC:2.3.1.48]
      K03128 TAF2; transcription initiation factor TFIID subunit 2
      K14650 TAF3; transcription initiation factor TFIID subunit 3
      K03129 TAF4; transcription initiation factor TFIID subunit 4
      K03130 TAF5; transcription initiation factor TFIID subunit 5
      K03131 TAF6; transcription initiation factor TFIID subunit 6
      K03132 TAF7; transcription initiation factor TFIID subunit 7
      K14649 TAF8; transcription initiation factor TFIID subunit 8
      K14535 TAF9; transcription initiation factor TFIID subunit 9
      K03133 TAF9B, TAF9; transcription initiation factor TFIID subunit 9B
      K03134 TAF10; transcription initiation factor TFIID subunit 10
      K03135 TAF11; transcription initiation factor TFIID subunit 11
      K03126 TAF12; transcription initiation factor TFIID subunit 12
      K03127 TAF13; transcription initiation factor TFIID subunit 13
      K03140 TAF14; transcription initiation factor TFIID/TFIIF subunit
      K14651 TAF15, NPL3; transcription initiation factor TFIID subunit 15
    TFIIE
      K03136 TFIIE1, GTF2E1, TFA1, tfe; transcription initiation factor TFIIE subunit alpha
      K03137 TFIIE2, GTF2E2, TFA2; transcription initiation factor TFIIE subunit beta
    TFIIF
      K03138 TFIIF1, GTF2F1, TFG1; transcription initiation factor TFIIF subunit alpha
      K03139 TFIIF2, GTF2F2, TFG2; transcription initiation factor TFIIF subunit beta [EC:5.6.2.-]
    TFIIH
      K03141 TFIIH1, GTF2H1, TFB1; transcription initiation factor TFIIH subunit 1
      K03142 TFIIH2, GTF2H2, SSL1; transcription initiation factor TFIIH subunit 2
      K03143 TFIIH3, GTF2H3, TFB4; transcription initiation factor TFIIH subunit 3
      K03144 TFIIH4, GTF2H4, TFB2; transcription initiation factor TFIIH subunit 4
      K10843 ERCC3, XPB; DNA excision repair protein ERCC-3 [EC:5.6.2.4]
      K10844 ERCC2, XPD; DNA excision repair protein ERCC-2 [EC:5.6.2.3]
      K10845 TTDA, GTF2H5, TFB5; TFIIH basal transcription factor complex TTD-A subunit
      K02202 CDK7; cyclin-dependent kinase 7 [EC:2.7.11.22 2.7.11.23]
      K10842 MNAT1; CDK-activating kinase assembly factor MAT1
      K06634 CCNH; cyclin H
  Mediator complex
    Head
      K15128 MED6; mediator of RNA polymerase II transcription subunit 6
      K15129 MED8; mediator of RNA polymerase II transcription subunit 8
      K15130 MED8; mediator of RNA polymerase II transcription subunit 8, fungi type
      K15131 MED11; mediator of RNA polymerase II transcription subunit 11
      K15132 MED11; mediator of RNA polymerase II transcription subunit 11, fungi type
      K15133 MED17; mediator of RNA polymerase II transcription subunit 17
      K15134 SRB4, MED17; mediator of RNA polymerase II transcription subunit 17, fungi type
      K15135 MED18; mediator of RNA polymerase II transcription subunit 18
      K15136 SRB5, MED18; mediator of RNA polymerase II transcription subunit 18, fungi type
      K15137 MED19; mediator of RNA polymerase II transcription subunit 19
      K15138 ROX3, MED19; mediator of RNA polymerase II transcription subunit 19, fungi type
      K13528 MED20; mediator of RNA polymerase II transcription subunit 20
      K15139 MED22; mediator of RNA polymerase II transcription subunit 22
      K15140 SRB6, MED22; mediator of RNA polymerase II transcription subunit 22, fungi type
      K15141 MED28; mediator of RNA polymerase II transcription subunit 28
      K15142 MED29; mediator of RNA polymerase II transcription subunit 29
      K15143 MED30; mediator of RNA polymerase II transcription subunit 30
    Middle
      K15144 MED1; mediator of RNA polymerase II transcription subunit 1
      K15145 MED1; mediator of RNA polymerase II transcription subunit 1, fungi type
      K15146 MED4; mediator of RNA polymerase II transcription subunit 4
      K15147 MED5, NUT1; mediator of RNA polymerase II transcription subunit 5
      K15148 MED7; mediator of RNA polymerase II transcription subunit 7
      K15149 MED9; mediator of RNA polymerase II transcription subunit 9
      K15150 CSE2, MED9; mediator of RNA polymerase II transcription subunit 9, fungi type
      K15151 MED10, NUT2; mediator of RNA polymerase II transcription subunit 10
      K15152 MED21, SRB7; mediator of RNA polymerase II transcription subunit 21
      K15153 MED31, SOH1; mediator of RNA polymerase II transcription subunit 31
    Tail
      K15154 MED2; mediator of RNA polymerase II transcription subunit 2
      K15155 MED3, HRS1, PGD1; mediator of RNA polymerase II transcription subunit 3
      K15156 MED14, RGR1; mediator of RNA polymerase II transcription subunit 14
      K15157 MED15; mediator of RNA polymerase II transcription subunit 15
      K15158 GAL11, MED15; mediator of RNA polymerase II transcription subunit 15, fungi type
      K15159 MED16; mediator of RNA polymerase II transcription subunit 16
      K15160 SIN4, MED16; mediator of RNA polymerase II transcription subunit 16, fungi type
    CDK-module
      K02208 CDK8_11; cyclin-dependent kinase 8/11 [EC:2.7.11.22 2.7.11.23]
      K15161 CCNC, SSN8; cyclin-C
      K15162 MED12; mediator of RNA polymerase II transcription subunit 12
      K15163 SRB8, MED12; mediator of RNA polymerase II transcription subunit 12, fungi type
      K15164 MED13; mediator of RNA polymerase II transcription subunit 13
      K15165 SSN2, MED13; mediator of RNA polymerase II transcription subunit 13, fungi type
    Other mediators
      K15166 MED23; mediator of RNA polymerase II transcription subunit 23
      K15167 MED24; mediator of RNA polymerase II transcription subunit 24
      K15168 MED25; mediator of RNA polymerase II transcription subunit 25
      K15169 MED26; mediator of RNA polymerase II transcription subunit 26
      K15170 MED27; mediator of RNA polymerase II transcription subunit 27
      K27471 MED32; mediator of RNA polymerase II transcription subunit 32
      K27472 MED33; mediator of RNA polymerase II transcription subunit 33
  Coactivators
    SAGA/TFTC/STAGA complex
      K06062 PCAF, KAT2, GCN5; histone acetyltransferase [EC:2.3.1.48]
      K08874 TRRAP; transformation/transcription domain-associated protein
      K11313 SUPT3H, SPT3; transcription initiation protein SPT3
      K11359 SPT7; transcriptional activator SPT7
      K11360 SPT8; transcriptional activator SPT8
      K11361 SPT20, ADA5; transcription factor SPT20
      K11362 HFI1, ADA1; transcriptional coactivator HFI1/ADA1
      K11314 TADA2A, ADA2; transcriptional adapter 2-alpha
      K15127 TADA2B; transcriptional adapter 2-beta
      K11315 TADA3, ADA3, NGG1; transcriptional adapter 3
      K11317 TADA1, STAF42; transcriptional adapter 1
      K03128 TAF2; transcription initiation factor TFIID subunit 2
      K03129 TAF4; transcription initiation factor TFIID subunit 4
      K03130 TAF5; transcription initiation factor TFIID subunit 5
      K03131 TAF6; transcription initiation factor TFIID subunit 6
      K03132 TAF7; transcription initiation factor TFIID subunit 7
      K14535 TAF9; transcription initiation factor TFIID subunit 9
      K03133 TAF9B, TAF9; transcription initiation factor TFIID subunit 9B
      K03134 TAF10; transcription initiation factor TFIID subunit 10
      K03126 TAF12; transcription initiation factor TFIID subunit 12
      K11363 ATXN7L, SGF11; SAGA-associated factor 11
      K11364 SGF29; SAGA-associated factor 29
      K11365 SGF73; SAGA-associated factor 73
      K11316 SUPT7L; STAGA complex 65 subunit gamma
      K11318 ATXN7, SCA7; ataxin-7
      K11367 CHD1; chromodomain-helicase-DNA-binding protein 1 [EC:5.6.2.-]
      K11368 ENY2, DC6, SUS1; enhancer of yellow 2 transcription factor
      K11366 USP22_27_51, UBP8; ubiquitin carboxyl-terminal hydrolase 22/27/51 [EC:3.4.19.12]
      K12830 SF3B3, SAP130, RSE1; splicing factor 3B subunit 3
    BAF/PBAF complex
      K11647 SMARCA2_4; SWI/SNF-related matrix-associated actin-dependent regulator of chromatin subfamily A member 2/4 [EC:5.6.2.-]
      K11648 SMARCB1, SNF5, INI1; SWI/SNF-related matrix-associated actin-dependent regulator of chromatin subfamily B member 1
      K11649 SMARCC; SWI/SNF-related matrix-associated actin-dependent regulator of chromatin subfamily C
      K11650 SMARCD; SWI/SNF-related matrix-associated actin-dependent regulator of chromatin subfamily D
      K11651 SMARCE1; SWI/SNF-related matrix-associated actin-dependent regulator of chromatin subfamily E member 1
      K05692 ACTB_G1; actin beta/gamma 1
      K11340 ACTL6A, INO80K; actin-like protein 6A
      K11652 ACTL6B; actin-like protein 6B
      K11653 ARID1; AT-rich interactive domain-containing protein 1
      K11765 ARID2; AT-rich interactive domain-containing protein 2
      K11757 PBRM1, PB1; protein polybromo-1
    SWI/SNF complex
      K11771 SWI1, ADR6; SWI/SNF chromatin-remodeling complex subunit SWI1
      K11786 STH1_SNF2; ATP-dependent helicase STH1/SNF2 [EC:5.6.2.-]
      K11648 SMARCB1, SNF5, INI1; SWI/SNF-related matrix-associated actin-dependent regulator of chromatin subfamily B member 1
      K11772 SWI3; SWI/SNF complex subunit SWI3
      K11773 SNF6; SWI/SNF complex component SNF6
      K11774 SNF11; SWI/SNF complex component SNF11
      K11775 SNF12, SWP73; SWI/SNF complex component SWP73
      K11776 SWP82; SWI/SNF complex component SWP82
      K11767 ARP7, SWP61; actin-related protein 7
      K11768 ARP9, SWP59; actin-related protein 9
      K03140 TAF14; transcription initiation factor TFIID/TFIIF subunit
    RSC complex
      K11756 RSC1_2; chromatin structure-remodeling complex subunit RSC1/2
      K11758 RSC3_30; chromatin structure-remodeling complex subunit RSC3/30
      K11759 RSC4; chromatin structure-remodeling complex subunit RSC4
      K11760 RSC6; chromatin structure-remodeling complex subunit RSC6
      K11761 NPL6, RSC7; chromatin structure-remodeling complex protein RSC7
      K11762 RSC8, SWH3, SSR2; chromatin structure-remodeling complex subunit RSC8
      K11763 RSC9; chromatin structure-remodeling complex subunit RSC9
      K11764 LDB7, RSC14; chromatin structure-remodeling complex protein RSC14
      K11766 RSC58; chromatin structure-remodeling complex subunit RSC58
      K11767 ARP7, SWP61; actin-related protein 7
      K11768 ARP9, SWP59; actin-related protein 9
      K11769 HTL1; chromatin structure-remodeling complex protein HTL1
      K11770 SFH1; chromatin structure-remodeling complex subunit SFH1
      K11786 STH1_SNF2; ATP-dependent helicase STH1/SNF2 [EC:5.6.2.-]
    Others
      K25815 SUB1; activated RNA polymerase II transcriptional coactivator p15
      K25827 CCAR1; cell division cycle and apoptosis regulator protein 1
      K25828 CALCOCO1; calcium-binding and coiled-coil domain-containing protein 1
  Other transcription-related factors
    Transcription elongation factors
      K03145 TFIIS; transcription elongation factor S-II
      K15171 SUPT4H1, SPT4; transcription elongation factor SPT4
      K15172 SUPT5H, SPT5; transcription elongation factor SPT5
      K11292 SUPT6H, SPT6; transcription elongation factor SPT6
    Transcription termination factor
      K15173 TTF2; transcription termination factor 2 [EC:5.6.2.-]
      K14400 PCF11; pre-mRNA cleavage complex 2 protein Pcf11
      K14401 CPSF1, CFT1; cleavage and polyadenylation specificity factor subunit 1
      K14403 CPSF3, YSH1; cleavage and polyadenylation specificity factor subunit 3 [EC:3.1.27.-]
      K14404 CPSF4, YTH1; cleavage and polyadenylation specificity factor subunit 4
      K06269 PPP1C; serine/threonine-protein phosphatase PP1 catalytic subunit [EC:3.1.3.16]
      K06100 SYMPK; symplekin
      K15544 SSU72; RNA polymerase II subunit A C-terminal domain phosphatase SSU72 [EC:3.1.3.16]
      K12619 XRN2, RAT1; 5'-3' exoribonuclease 2 [EC:3.1.13.-]
      K14845 RAI1, DOM3Z; RAT1-interacting protein
      K15559 RTT103; regulator of Ty1 transposition protein 103
      K13219 SFPQ, PSF; splicing factor, proline- and glutamine-rich
      K15560 NRD1; protein NRD1
      K13191 RBM16, SCAF8; RNA-binding protein 16
      K13167 SCAF4, SFRS15; SR-related and CTD-associated factor 4
      K15561 NAB3; nuclear polyadenylated RNA-binding protein 3
      K10706 SETX, ALS4, SEN1; ATP-dependent RNA/DNA helicase, senataxin [EC:5.6.2.5 5.6.2.3]
      K09578 PIN1; peptidyl-prolyl cis-trans isomerase NIMA-interacting 1 [EC:5.2.1.8]
    PAF1 complex
      K15174 PAF1; RNA polymerase II-associated factor 1
      K15175 CDC73; parafibromin
      K15176 CTR9; RNA polymerase-associated protein CTR9
      K15177 LEO1; RNA polymerase-associated protein LEO1
      K15178 RTF1; RNA polymerase-associated protein RTF1
    NELF complex
      K15179 WHSC2, NELFA; negative elongation factor A
      K15180 COBRA1, NELFB; negative elongation factor B
      K15181 TH1L, NELFD; negative elongation factor C/D
      K15182 RDBP, NELFE; negative elongation factor E
    Super elongation complex (SEC)
      K15183 ELL; RNA polymerase II elongation factor ELL
      K15184 AFF1; AF4/FMR2 family member 1
      K15185 AFF4; AF4/FMR2 family member 4
      K15186 EAF; ELL-associated factor
      K15187 MLLT1_3, ENL, AF9; YEATS domain-containing protein 1/3
      K15188 CCNT; cyclin T
      K02211 CDK9; cyclin-dependent kinase 9 [EC:2.7.11.22 2.7.11.23]
    Little elongation complex (LEC)
      K15183 ELL; RNA polymerase II elongation factor ELL
      K26143 ICE1; little elongation complex subunit 1
      K26144 ICE2; little elongation complex subunit 2
      K24388 ZC3H8; zinc finger CCCH domain-containing protein 8
    Brd4/P-TEFb complex
      K11722 BRD4; bromodomain-containing protein 4
      K15188 CCNT; cyclin T
      K02211 CDK9; cyclin-dependent kinase 9 [EC:2.7.11.22 2.7.11.23]
    BUR kinase complex
      K15562 BUR1, SGV1; serine/threonine-protein kinase BUR1 [EC:2.7.11.22 2.7.11.23]
      K15563 BUR2; protein BUR2
    CTDK-I complex
      K00916 CTK1; CTD kinase subunit alpha [EC:2.7.11.22 2.7.11.23]
      K15564 CTK2; CTD kinase subunit beta
      K15565 CTK3; CTD kinase subunit gamma
    7SK RNP complex
      K15189 HEXIM1_2; protein HEXIM1/2
      K15190 MEPCE, BCDIN3; 7SK snRNA methylphosphate capping enzyme [EC:2.1.1.-]
      K15191 LARP7; La-related protein 7
      K15188 CCNT; cyclin T
      K02211 CDK9; cyclin-dependent kinase 9 [EC:2.7.11.22 2.7.11.23]
    DBIRD complex
      K25816 CCAR2, DBC1; cell cycle and apoptosis regulator protein 2
      K13204 ZNF326; zinc finger protein 326
    Others
      K03121 TFII-I, GTF2I; transcription initiation factor TFII-I
      K27274 GTF2IRD1; general transcription factor II-I repeat domain-containing protein 1
      K15192 BTAF1, MOT1; TATA-binding protein-associated factor [EC:5.6.2.-]
      K21751 DR1, NC2-beta; down-regulator of transcription 1
      K21752 DRAP1, NC2-alpha; Dr1-associated corepressor
      K15193 SPTY2D1, SPT2; protein SPT2
      K15194 AFF2; AF4/FMR2 family member 2
      K15195 AFF3; AF4/FMR2 family member 3
      K15732 CTDP1, FCP1; RNA polymerase II subunit A C-terminal domain phosphatase [EC:3.1.3.16]
      K18998 CPL1_2; RNA polymerase II C-terminal domain phosphatase-like 1/2 [EC:3.1.3.16]
      K18999 CPL3_4; RNA polymerase II C-terminal domain phosphatase-like 3/4 [EC:3.1.3.16]
      K15731 CTDSP; carboxy-terminal domain RNA polymerase II polypeptide A small phosphatase [EC:3.1.3.16]
      K17498 SPN1, IWS1; transcription factor SPN1
      K17494 CSRNP; cysteine/serine-rich nuclear protein
      K20826 RPAP1; RNA polymerase II-associated protein 1
      K20827 RPAP2; RNA polymerase II-associated protein 2 [EC:3.1.3.16]
      K23002 RPAP3; RNA polymerase II-associated protein 3
      K06666 TUP1; general transcriptional corepressor TUP1
      K06665 SSN6, CYC8; general transcriptional corepressor CYC8
      K12412 MCM1; pheromone receptor transcription factor
      K21388 AHR1; adhesion and hyphal regulator 1
      K23326 CCNK; cyclin K
      K24104 GPN; GPN-loop GTPase
      K28237 SLC7A6OS, IWR1; RNA polymerase II nuclear localization protein
      K26769 TCEAL1; transcription elongation factor A protein-like 1
      K29203 DIDO1; death-inducer obliterator 1
      K29204 PHF3; PHD finger protein 3
RNA polymerase III system
  RNA polymerase III
    Core subunits
      K03018 RPC1, POLR3A; DNA-directed RNA polymerase III subunit RPC1 [EC:2.7.7.6]
      K03021 RPC2, POLR3B; DNA-directed RNA polymerase III subunit RPC2 [EC:2.7.7.6]
      K03027 RPAC1, RPC40, POLR1C; DNA-directed RNA polymerases I and III subunit RPAC1
      K03020 RPAC2, RPC19, POLR1D; DNA-directed RNA polymerases I and III subunit RPAC2
    Pol III specific subunits
      K03023 RPC3, POLR3C; DNA-directed RNA polymerase III subunit RPC3
      K03026 RPC4, POLR3D; DNA-directed RNA polymerase III subunit RPC4
      K14721 RPC5, POLR3E; DNA-directed RNA polymerase III subunit RPC5
      K03025 RPC6, POLR3F; DNA-directed RNA polymerase III subunit RPC6
      K03024 RPC7, POLR3G; DNA-directed RNA polymerase III subunit RPC7
      K03022 RPC8, POLR3H; DNA-directed RNA polymerase III subunit RPC8
      K25304 RPC9, CRCP; DNA-directed RNA polymerase III subunit RPC9
      K03019 RPC11, POLR3K; DNA-directed RNA polymerase III subunit RPC11
    Pol I, II, III common subunits
      K03013 RPABC1, RPB5, POLR2E; DNA-directed RNA polymerases I, II, and III subunit RPABC1
      K03014 RPABC2, RPB6, POLR2F; DNA-directed RNA polymerases I, II, and III subunit RPABC2
      K03016 RPABC3, RPB8, POLR2H; DNA-directed RNA polymerases I, II, and III subunit RPABC3
      K03009 RPABC4, RPB12, POLR2K; DNA-directed RNA polymerases I, II, and III subunit RPABC4
      K03007 RPABC5, RPB10, POLR2L; DNA-directed RNA polymerases I, II, and III subunit RPABC5
  Basal transcription factors
    TFIIIA
      K09191 GTF3A; general transcription factor IIIA
    TFIIIB
      K03120 TBP, tbp; transcription initiation factor TFIID TATA-box-binding protein
      K15196 BRF1, GTF3B; transcription factor IIIB 90 kDa subunit
      K15197 BRF2; transcription factor IIIB 50 kDa subunit
      K15198 BDP1, TFC5; transcription factor TFIIIB component B''
    TFIIIC
      K15199 GTF3C1; general transcription factor 3C polypeptide 1
      K15200 GTF3C2; general transcription factor 3C polypeptide 2
      K15201 GTP3C3, TFC4; general transcription factor 3C polypeptide 3 (transcription factor C subunit 4)
      K11310 GTF3C4, KAT12; general transcription factor 3C polypeptide 4 [EC:2.3.1.48]
      K15202 GTF3C5, TFC1; general transcription factor 3C polypeptide 5 (transcription factor C subunit 1)
      K15203 GTF3C6; general transcription factor 3C polypeptide 6
    TFIIIC, fungi type
      K15202 GTF3C5, TFC1; general transcription factor 3C polypeptide 5 (transcription factor C subunit 1)
      K15204 TFC3; transcription factor C subunit 3
      K15201 GTP3C3, TFC4; general transcription factor 3C polypeptide 3 (transcription factor C subunit 4)
      K15205 TFC6; transcription factor C subunit 6
      K15206 TFC7; transcription factor C subunit 7
      K15207 TFC8; transcription factor C subunit 8
  Other transcription-related factors
    snRNA-activating protein complex (SNAPc)
      K15208 SNAPC1; snRNA-activating protein complex subunit 1
      K15209 SNAPC2; snRNA-activating protein complex subunit 2
      K15210 SNAPC3; snRNA-activating protein complex subunit 3
      K09453 SNAPC4; snRNA-activating protein complex subunit 4
      K15211 SNAPC5; snRNA-activating protein complex subunit 5
    Octamer transcription factors
      K09364 POU2F, OTF; POU domain transcription factor, class 2
      K09367 POU5F; POU domain transcription factor, class 5
    Others
      K20828 ZNF143_76, STAF; zinc finger protein 143/76
      K25817 MAF1; repressor of RNA polymerase III transcription MAF1
RNA polymerase I system
  RNA polymerase I
    Core subunits
      K02999 RPA1, POLR1A; DNA-directed RNA polymerase I subunit RPA1 [EC:2.7.7.6]
      K03002 RPA2, POLR1B; DNA-directed RNA polymerase I subunit RPA2 [EC:2.7.7.6]
      K03027 RPAC1, RPC40, POLR1C; DNA-directed RNA polymerases I and III subunit RPAC1
      K03020 RPAC2, RPC19, POLR1D; DNA-directed RNA polymerases I and III subunit RPAC2
    Pol I specific subunits
      K03005 RPA49, POLR1E; DNA-directed RNA polymerase I subunit RPA49
      K03004 RPA43, POLR1F, TWISTNB; DNA-directed RNA polymerase I subunit RPA43
      K25436 POLR1G; DNA-directed RNA polymerase I subunit RPA34
      K03003 RPA34; DNA-directed RNA polymerase I subunit RPA34
      K03000 RPA12, POLR1H, ZNRD1; DNA-directed RNA polymerase I subunit RPA12
      K03001 RPA14; DNA-directed RNA polymerase I subunit RPA14
    Pol I, II, III common subunits
      K03013 RPABC1, RPB5, POLR2E; DNA-directed RNA polymerases I, II, and III subunit RPABC1
      K03014 RPABC2, RPB6, POLR2F; DNA-directed RNA polymerases I, II, and III subunit RPABC2
      K03016 RPABC3, RPB8, POLR2H; DNA-directed RNA polymerases I, II, and III subunit RPABC3
      K03009 RPABC4, RPB12, POLR2K; DNA-directed RNA polymerases I, II, and III subunit RPABC4
      K03007 RPABC5, RPB10, POLR2L; DNA-directed RNA polymerases I, II, and III subunit RPABC5
  Basal transcription factors
    SL1/TIF-1B
      K03120 TBP, tbp; transcription initiation factor TFIID TATA-box-binding protein
      K15212 TAF1A, SL1; TATA box-binding protein-associated factor RNA polymerase I subunit A
      K15213 TAF1B; TATA box-binding protein-associated factor RNA polymerase I subunit B
      K15214 TAF1C; TATA box-binding protein-associated factor RNA polymerase I subunit C
      K15215 TAF1D; TATA box-binding protein-associated factor RNA polymerase I subunit D
  Other transcription-related factors
    UBF
      K09273 UBTF; upstream-binding transcription factor
    Transcription initiation factors
      K15216 RRN3, TIFIA; RNA polymerase I-specific transcription initiation factor RRN3
      K15217 RRN5; RNA polymerase I-specific transcription initiation factor RRN5
      K15218 RRN6; RNA polymerase I-specific transcription initiation factor RRN6
      K15219 RRN7; RNA polymerase I-specific transcription initiation factor RRN7
      K15220 RRN9; RNA polymerase I-specific transcription initiation factor RRN9
      K15221 RRN10; RNA polymerase I-specific transcription initiation factor RRN10
      K15222 RRN11; RNA polymerase I-specific transcription initiation factor RRN11
      K15223 UAF30, SPP27; upstream activation factor subunit UAF30
    Transcription elongation factors
      K15171 SUPT4H1, SPT4; transcription elongation factor SPT4
      K15172 SUPT5H, SPT5; transcription elongation factor SPT5
    NoRC (nucleolar remodeling complex)
      K11654 SMARCA5, SNF2H, ISWI; SWI/SNF-related matrix-associated actin-dependent regulator of chromatin subfamily A member 5 [EC:5.6.2.-]
      K15224 BAZ2A, TIP5; bromodomain adjacent to zinc finger domain protein 2A
    CTDK-I complex
      K00916 CTK1; CTD kinase subunit alpha [EC:2.7.11.22 2.7.11.23]
      K15564 CTK2; CTD kinase subunit beta
      K15565 CTK3; CTD kinase subunit gamma
    Transcription termination factors
      K15225 TTF1; transcription termination factor 1
      K19387 CAVIN1, PTRF; caveolae-associated protein 1
    Others
      K25818 NOLC1; nucleolar and coiled-body phosphoprotein 1

[Prokaryotic type]
Bacterial type
  RNA polymerase
    Core subunits
      K03040 rpoA; DNA-directed RNA polymerase subunit alpha [EC:2.7.7.6]
      K03043 rpoB; DNA-directed RNA polymerase subunit beta [EC:2.7.7.6]
      K03046 rpoC; DNA-directed RNA polymerase subunit beta' [EC:2.7.7.6]
      K13797 rpoBC; DNA-directed RNA polymerase subunit beta-beta' [EC:2.7.7.6]
      K03048 rpoE; DNA-directed RNA polymerase subunit delta
      K03060 rpoZ; DNA-directed RNA polymerase subunit omega [EC:2.7.7.6]
    Sigma factors
      K03086 rpoD; RNA polymerase primary sigma factor
      K03087 rpoS; RNA polymerase nonessential primary-like sigma factor
      K03088 rpoE; RNA polymerase sigma-70 factor, ECF subfamily
      K23514 fecI, prhI; RNA polymerase sigma-19 factor, ECF subfamily
      K29211 botR; RNA polymerase sigma factor, ECF subfamily
      K24073 cnrH; RNA polymerase sigma factor CnrH
      K03089 rpoH; RNA polymerase sigma-32 factor
      K03090 sigB; RNA polymerase sigma-B factor
      K03091 sigE_F_G; RNA polymerase sigma-E/F/G factor
      K27000 sigH; RNA polymerase sigma-H factor
      K03093 sigI; RNA polymerase sigma-I factor
      K26992 sigO; RNA polymerase sigma-O factor
      K03092 rpoN; RNA polymerase sigma-54 factor
      K02405 fliA, whiG; RNA polymerase sigma factor FliA
      K24072 xpf; positive control factor
  Other transcription-related factors
    RNA polymerase-associated proteins
      K03580 hepA; ATP-dependent helicase HepA [EC:5.6.2.-]
      K02600 nusA; transcription termination/antitermination protein NusA
      K03625 nusB; transcription antitermination protein NusB
      K02601 nusG; transcription termination/antitermination protein NusG
      K03599 sspA, mglA; stringent starvation protein A
      K03600 sspB; stringent starvation protein B
      K17752 rsbT; serine/threonine-protein kinase RsbT [EC:2.7.11.1]
      K17762 rsbS; rsbT antagonist protein RsbS
      K17763 rsbR; rsbT co-antagonist protein RsbR
      K07315 rsbU_P; phosphoserine phosphatase RsbU/P [EC:3.1.3.3]
      K19707 rsbQ; sigma-B regulation protein RsbQ
      K05518 rsbX; phosphoserine phosphatase RsbX [EC:3.1.3.3]
      K04749 rsbV, rsfB; anti-sigma B/F factor antagonist
      K04757 rsbW; serine/threonine-protein kinase RsbW (anti-sigma-B/F factor) [EC:2.7.11.1]
      K06378 spoIIAA; stage II sporulation protein AA (anti-sigma F factor antagonist)
      K06379 spoIIAB; stage II sporulation protein AB (anti-sigma F factor) [EC:2.7.11.1]
      K03597 rseA; sigma-E factor negative regulatory protein RseA
      K03598 rseB; sigma-E factor negative regulatory protein RseB
      K03803 rseC; sigma-E factor negative regulatory protein RseC
      K29217 rseA; anti-sigma-E factor RseA
      K29218 rshA; anti-sigma-H factor RshA
      K29219 rskA; anti-sigma-K factor RskA
      K29220 rslA; anti-sigma-L factor RslA
    Transcription elongation factors
      K06204 dksA; RNA polymerase-binding transcription factor
      K03624 greA; transcription elongation factor GreA
      K04760 greB; transcription elongation factor GreB
    Transcription termination factor
      K03628 rho; transcription termination factor Rho
      K19000 rof; Rho-binding antiterminator
Archaeal type
  RNA polymerase
    Core subunits
      K03041 rpoA1; DNA-directed RNA polymerase subunit A' [EC:2.7.7.6]
      K03042 rpoA2; DNA-directed RNA polymerase subunit A" [EC:2.7.7.6]
      K03044 rpoB1; DNA-directed RNA polymerase subunit B' [EC:2.7.7.6]
      K03045 rpoB2; DNA-directed RNA polymerase subunit B" [EC:2.7.7.6]
      K13798 rpoB; DNA-directed RNA polymerase subunit B [EC:2.7.7.6]
      K03047 rpoD; DNA-directed RNA polymerase subunit D [EC:2.7.7.6]
      K03049 rpoE1; DNA-directed RNA polymerase subunit E' [EC:2.7.7.6]
      K03051 rpoF; DNA-directed RNA polymerase subunit F [EC:2.7.7.6]
      K03052 rpoG; DNA-directed RNA polymerase subunit G [EC:2.7.7.6]
      K03053 rpoH; DNA-directed RNA polymerase subunit H [EC:2.7.7.6]
      K03054 rpoI; DNA-directed RNA polymerase subunit I [EC:2.7.7.6]
      K03055 rpoK; DNA-directed RNA polymerase subunit K [EC:2.7.7.6]
      K03056 rpoL; DNA-directed RNA polymerase subunit L [EC:2.7.7.6]
      K03058 rpoN; DNA-directed RNA polymerase subunit N [EC:2.7.7.6]
      K03059 rpoP; DNA-directed RNA polymerase subunit P [EC:2.7.7.6]
      K00960 rpo13; DNA-directed RNA polymerase subunit 13 [EC:2.7.7.6]
  Basal transcription factors
    TFB
      K03124 TFIIB, GTF2B, SUA7, tfb; transcription initiation factor TFIIB
    TFE
      K03136 TFIIE1, GTF2E1, TFA1, tfe; transcription initiation factor TFIIE subunit alpha
    TFS
      K03057 tfs; transcription factor S
